# CASP8
Organism: Homo sapiens

Complexes listed under this subunit:
- FADD, RIPK1, CASP8, RIPK3 [KEGG-MEDICUS]
- MRIT complex: CFLAR, BCL2L1, CASP8 [CORUM, Compleat; PMID 9326610]
- LRRK2-FADD-CASP8 complex: FADD, CASP8, LRRK2 [CORUM; PMID 19176810]
- BAR-BCL2-CASP8 complex: BCL2, CASP8, BFAR [CORUM, Compleat; PMID 10716992]
- DISC complex (CD95, FADD, CASP8): FADD, CASP8, Q8IUB6 [CORUM; PMID 19347032]
- BCL10-CHUK-BCL10-IKBKB complex: IKBKB, CHUK, BCL10, CASP8 [Compleat; PMID 15746428]
- CD95 death-inducing signaling complex: FAS, FADD, CASP8, FAF1 [Compleat; PMID 12702723]
- FAS-FADD-CASP8-CASP10 complex: FAS, FADD, CASP8, CASP10 [CORUM, Compleat; PMID 11717445]
- CASP8-FADD-MALT1-BCL10 complex: BCL10, FADD, CASP8, MALT1 [CORUM, Compleat; PMID 15746428]
- death-inducing signaling complex: CFLAR, FAS, FADD, RIPK1, CASP8 [Compleat; PMID 11101870]
- DISC complex (FAS, FADD, CASP8): FAS, FADD, CASP8 [CORUM, Compleat; PMID 15383280, 9501089, 11717445]
- CASP8-CHUK-IKBKB-MALT1-BCL10 complex: IKBKB, CHUK, BCL10, CASP8, MALT1 [CORUM, Compleat; PMID 15746428]
- RIPK1-FADD-caspase-8 complex: FADD, RIPK1, CASP8 [CORUM, ComplexPortal; PMID 20038679, 14755292, 22274400]
- CFLAR x6, CASP8 x4 [PDB, hu.MAP3; PDB:8ym4, PDB:7dee, PDB:8ynn, PDB:8ynl, PDB:8ym5, PDB:8ym6, PDB:3h11, PDB:8ynm]
- DISC complex (FAS, FADD, CASP8, CFLAR), membrane-associated, CD95L induced: CFLAR, FAS, FADD, CASP8 [CORUM, Compleat; PMID 18635548]
- Caspase 8 complex: CASP8 x4 [ComplexPortal, PDB, SIGNOR; PMID 14755292; PDB:6px9, PDB:2c2z, PDB:1qdu, PDB:3kjq, PDB:4zbw, PDB:5l08, PDB:5h31, PDB:5h33]
- Death induced signaling complex II (FADD, CASP8, CFLAR), cytosolic, CD95L induced: CFLAR x4, FADD x3, CASP8 x3 [CORUM, Compleat, PDB; PMID 18635548; PDB:8yd7, PDB:8yni, PDB:8yd8, PDB:8ybx]